Organism: Parastagonospora nodorum (strain SN15 / ATCC MYA-4574 / FGSC 10173) (Glume blotch fungus) (Phaeosphaeria nodorum)

Sub-pathway: S-methyl-5-thio-alpha-D-ribose 1-phosphate from S-methyl-5'-thioadenosine (phosphorylase route)
Step 1 of 1: S-methyl-5'-thioadenosine phosphorylase, gene SNOG_12368, UniProt Q0U796, EC 2.4.2.28
  S-methyl-5'-thioadenosine + phosphate => 5-(methylsulfanyl)-alpha-D-ribose 1-phosphate + adenine [RHEA:11852]
  Location: Cytoplasm. Nucleus
  Function: Catalyzes the phosphorolytic cleavage of S-methyl-5'-thioadenosine (MTA) to adenine and 5-methylthioribose1-phosphate. Involved in the breakdown of MTA, a major by-product of polyamine biosynthesis. Responsible for the first step in the methionine salvage pathway after MTA has been generated from S-adenosylmethionine. Has broad substrate specificity with 6-aminopurine nucleosides as preferred substrates.
  Evidence for the pathway: by sequence model

Sub-pathway: L-methionine from S-methyl-5-thio-alpha-D-ribose 1-phosphate
Step 2 of 6: Methylthioribulose-1-phosphate dehydratase, gene MDE1, UniProt Q0UUN6, EC 4.2.1.109
  5-(methylsulfanyl)-D-ribulose 1-phosphate = 5-methylsulfanyl-2,3-dioxopentyl phosphate + H2O [RHEA:15549]
  Cofactors: Zn(2+)
  Location: Cytoplasm
  Function: Catalyzes the dehydration of methylthioribulose-1-phosphate (MTRu-1-P) into 2,3-diketo-5-methylthiopentyl-1-phosphate (DK-MTP-1-P).
  Evidence for the pathway: by sequence model
Step 5 of 6: Acireductone dioxygenase, gene ADI1, UniProt Q0UG91, EC 1.13.11.54, 1.13.11.53
  1,2-dihydroxy-5-(methylsulfanyl)pent-1-en-3-one + O2 = 4-methylsulfanyl-2-oxobutanoate + formate + 2 H(+) [RHEA:24504]
  1,2-dihydroxy-5-(methylsulfanyl)pent-1-en-3-one + O2 = 3-(methylsulfanyl)propanoate + CO + formate + 2 H(+) [RHEA:14161]
  Cofactors: Fe(2+), Ni(2+)
  Location: Cytoplasm. Nucleus
  Evidence for the pathway: by sequence model

Pathway: L-methionine biosynthesis via salvage pathway (amino-acid biosynthesis) in Parastagonospora nodorum (strain SN15 / ATCC MYA-4574 / FGSC 10173) (Glume blotch fungus) (Phaeosphaeria nodorum).
